# BAE_NEP1_30MIN_UP

Organism: Arabidopsis thaliana
Source: PlantGSEA

Up-regulated by 30 min treatment with 10 mg/ml Nep1 (Table  S1 PubmedID:16698904)

Treatment of Arabidopsis thaliana with a necrosis- and ethylene-inducing peptide (Nep1) from Fusarium oxysporum, inhibited both root and cotyledon growth, and triggered cell death, thereby generating necrotic spots. Nep1-like proteins are produced by divergent microbes many of which are plant pathogens. Nep1 in the plant was localized to the cell wall and cytosol based on immunolocalization results. The ratio of chlorophyll a fluorescence (F685nm/F730nm) significantly decreased after 75 min treatment with Nep1 in comparison to the control. This suggested that a short-term compensation of photosynthesis occurred in response to localized damage to cells. The concentrations of most water-soluble metabolites analyzed were reduced in Arabidopsis seedlings after 6 h of Nep1 treatment, indicating that the integrity of cellular membranes had failed. Microarray results showed that short-term treatment with Nep1 altered expression of numerous genes encoding proteins putatively localized to organelles, especially the chloroplast and mitochondria. Short-term treatment with Nep1 induced NA classes of genes involved in reactive oxygen species production, signal transduction, ethylene biosynthesis, membrane modification, apoptosis, and stress. Quantitative PCR was used to confirm the induction of genes localized in the chloroplast, mitochondria and plasma membrane, and genes responsive to calcium/calmodulin complexes, ethylene, jasmonate, ethylene biosynthesis, WRKY, and cell death. The majority of Nep1 induced genes have been associated with general stress responses, but have not been critically linked to resistance to plant disease. These results are consistent with Nep1 facilitating cell death as a component of diseases caused by necrotrophic plant pathogens

Genes (449):
BAP2, XBAT34, AT1G11050, ERF-1, PROPEP3, AT5G64870, AT3G43250, AT1G57630, PID, AT1G31540, ACA.l, AT4G33920, GSTU12, AT5G66070, CNI1, AT4G27654, WRKY46, AT5G39785, AT4G27652, AT1G67470, ACS6, AT2G32210, PTI1-4, CCR2, RIPK,
CYP94B3, GGP1, MMP, EXO70B1, GPAT3, AT5G40910, AT5G52050, ARGOS, WRKY40, XTH19, SRO5, CYP81F2, LYK5, PDE337, AT5G57510, MYB77, PLA-I{beta]2, AT5G65300, EXO70B2, AT1G10585, AT2G41640, AR781, AT3G09870, AT3G10930, CMPG1,
MAPKKK14, TIP, WRR4, ERF5, AT1G56150, AT1G72940, ACS7, AT1G07160, AT5G52760, AT1G76210, AT4G27657, AT5G46910, AT2G32020, MLO6, AT5G63130, AT1G52460, TDR1, ERF11, WRKY33, AT3G23170, RABH1c, AT4G28460, AT5G64450, AT2G31945, sks9,
AT3G62260, MYB15, AT3G44630, AT1G33760, AT5G22690, RLP52, AT5G19240, AT5G45630, CMPG2, AT4G15975, ERF4, AT1G53440, AT5G10695, AT5G41100, AT5G35735, NAC019, TIR, AT1G14480, AT2G23270, CBP60G, NAC062, AT1G69890, STZ, DREB2A, RBOHD,
AT1G15890, AT2G32140, AT3G47210, LOX4, AT2G34930, NADK1, NAXT1, TCH2, AT1G55450, NUDT21, AT3G27210, PAD4, MAPKKK19, cycp3;1, GATL2, CML38, AT1G02360, PUP14, AT1G59910, CML23, WRKY72, ATL2, RRTF1, AT2G31990, AT2G19710,
ACA1, AT5G49280, RAS1, AGP10, AT5G40540, GRX480, AT4G37710, AT5G03380, AT3G04320, COBL8, AT1G28190, AT2G24550, AT1G72240, AT5G25930, AT1G20520, AT1G24140, AT2G39650, AT2G46620, AT5G02230, AT1G14040, AT3G28850, AT5G54720, ARO3, AT1G61890, AT4G32020,
AT5G39020, MPK3, AT5G52750, HSF4, AOC3, AT3G54150, EDA39, AT4G28085, RAV2, BGLU46, PP2-A5, PUB22, AT1G50740, AT2G22880, RLP12, AT3G15760, AT5G40460, GATL10, AT1G61370, CAMBP25, AT5G17350, PS2, AT5G37550, AT5G22530, AT4G36010,
BAM1, HSF A4A, AT3G52800, PUB29, AT3G20590, AT2G28400, AT2G18680, AT1G20823, AT1G63720, WRKY75, AT2G43610, RABA4C, AT5G46780, PUB23, AT2G32030, AT5G62150, AT5G58750, AT1G44830, AT1G19210, SARD1, AT1G61360, FC1, MKK9, GAD4, HSPRO2,
CRK10, RHL41, AT1G56060, AT1G15010, CAF1b, CPK28, AT5G13200, AT5G65600, AT5G05300, CBF2, AT2G32190, PFA-DSP3, JAZ10, ERF6, FH4, AT4G27280, AT1G70740, AT5G41550, AT4G02200, DREB26, AT4G18340, B120, AT3G44400, AT2G24600, CML42,
AT2G23680, AT1G58420, AT4G02410, AT3G28580, DOF1, SIB1, MYB51, PHI-1, AT5G10210, AT5G58680, PUB24, AT3G56880, PEPR1, CEJ1, AT2G18690, LECRKA4.1, AT1G20310, CML37, RDUF1, AT4G24110, AT2G01300, AT3G46930, AT5G38700, AT1G74440, AT1G70420,
WRKY53, CYP707A3, XLG2, AT1G67880, WRKY70, AT2G27080, AT4G29780, AT3G57450, LOX3, AT1G77500, WRKY48, AT4G24160, BAP1, HEMA2, EXO70H4, AT2G26190, AT5G41740, AT3G09020, AT1G76070, AT5G16200, GSTU11, DAR3, AT1G72920, ERF13, AT1G19020,
SYP121, PGSIP7, AT2G41800, EXO70H7, S6K2, ZF2, EXLA3, WRKY18, AT3G55840, UCP5, PCR2, AGO3, AT1G05575, AT5G59490, NHL3, AGP1, AT5G58120, CAF1a, DMP1, AT1G43910, DIP2, AT5G06740, IGMT3, BON1, AT5G51190,
AT1G78860, PBP1, AT1G11670, AT5G66650, ERF8, PER4, AT5G22680, GILP, AT2G12400, ACR7, ZAT6, RDUF2, AT3G01830, AT4G39320, CRK14, AT3G25600, JAZ1, AT3G54200, AT1G66880, AT2G25735, JAZ5, AT2G38790, CYCP3;2, LEA14, AT5G25260,
AT2G25460, SIP4, ADT5, XTH18, AT3G22910, GGT1, AtIPCS2, AT5G41400, MKS1, CYP706A2, RHA3B, NUDT7, ERD10, ZAT11, AT5G28630, AT1G07135, AT5G46295, MYC2, PAP1, AT4G20830, MDHAR, AT5G08240, AT3G02840, AT4G34150, AT1G72950,
AT5G28610, AT2G28080, AT1G13340, AGP5, ERF15, CZF1, AT5G44060, XTH17, AT5G35580, AT4G24380, ERF2, SUFE2, AT5G39670, IGMT1, LTI30, AT1G66500, AT1G32920, AT5G44350, AT2G04500, HSFB2A, ERF104, AT5G09800, AT1G64610, AT4G28400, MPK11,
AT3G59080, CBF1, AT1G76600, FBS1, CAD1, AT1G74450, TET9, GA2OX6, AT5G14700, TPPG, AGP2, AT2G18210, CCR4, AT3G25610, IPT7, OPCL1, SOBIR1, NPR3, ADT4, PUP18, BCS1, YUC5, AT2G17660, ANAC087, AT3G52470,
AT1G35210, ZCF37, MSRB7, ARL, AT5G18470, OPR2, AT4G37290, AT3G12830, AGC2-1, MSRB9, AT1G72900, AT1G02810, AT5G47070, AT4G39670, DLAH, AT1G18740, IGMT2, AT1G23710, SYP122, DIC2, AT3G04640, AT2G30020, TET8, AT1G56660, CPK32,
ERD7, AT2G36220, AT1G66090, ACS8, AT5G12880, AT3G09830, MUB4, CNGC11, CK1, AT3G19970, APK2A, AT5G60800, AT1G77640, PMZ, RPS6, SCL13, AT5G12340, AT4G36500, SZF1, ERF1, AT1G25400, MKK4, AT1G26380, FHL

Authors: Liming Lai and Xijin Ge
Collection: Literature
